Glycerophospholipid metabolism in Shewanella piezotolerans (strain WP3 / JCM 13877)

Class: Membrane lipid metabolism

Member: Glycerol-3-phosphate dehydrogenase [NAD(P)+], gene gpsA (swp_0081), UniProt B8CGT3, EC 1.1.1.94
  dihydroxyacetone phosphate + NADH + H(+) => sn-glycerol 3-phosphate + NAD(+) [RHEA:11092]
  dihydroxyacetone phosphate + NADPH + H(+) => sn-glycerol 3-phosphate + NADP(+) [RHEA:11096]
  Location: Cytoplasm
  Function: Catalyzes the reduction of the glycolytic intermediate dihydroxyacetone phosphate (DHAP) to sn-glycerol 3-phosphate (G3P), the key precursor for phospholipid synthesis.
  Evidence for the pathway: by sequence model
